2-hydroxybenzoyl-5'-AMP + CoA = 2-hydroxybenzoyl-CoA + AMP + H(+)
Rhea reaction RHEA:51788

Left side:
- 2-hydroxybenzoyl-5'-AMP [2-hydroxybenzoyl-AMP(1−)]: CHEBI:86458; formula C17H17N5O9P, charge -1; SMILES Nc1ncnc2c1ncn2[C@@H]1O[C@H](COP(=O)([O-])OC(=O)c2ccccc2O)[C@@H](O)[C@H]1O
- CoA [coenzyme A(4−)]: CHEBI:57287; formula C21H32N7O16P3S, charge -4; SMILES CC(C)(COP(=O)([O-])OP(=O)([O-])OC[C@H]1O[C@@H](n2cnc3c(N)ncnc32)[C@H](O)[C@@H]1OP(=O)([O-])[O-])[C@@H](O)C(=O)NCCC(=O)NCCS
Right side:
- 2-hydroxybenzoyl-CoA [2-hydroxybenzoyl-CoA(4−)]: CHEBI:67148; formula C28H36N7O18P3S, charge -4; SMILES CC(C)(COP(=O)([O-])OP(=O)([O-])OC[C@H]1O[C@@H](n2cnc3c(N)ncnc32)[C@H](O)[C@@H]1OP(=O)([O-])[O-])[C@@H](O)C(=O)NCCC(=O)NCCSC(=O)c1ccccc1O
- AMP [adenosine 5'-monophosphate(2−)]: CHEBI:456215; formula C10H12N5O7P, charge -2; SMILES Nc1ncnc2c1ncn2[C@@H]1O[C@H](COP(=O)([O-])[O-])[C@@H](O)[C@H]1O
- H(+) [hydron]: CHEBI:15378; formula H, charge 1; SMILES [H+]
Reaction SMILES (left to right): NC1=NC=NC2=C1/N=C\N2[C@@H]1O[C@H](COP(=O)([O-])OC(=O)C2=C(O)C=CC=C2)[C@@H](O)[C@H]1O.CC(C)(COP(=O)([O-])OP(=O)([O-])OC[C@H]1O[C@@H](N2C=NC3=C2N=CN=C3N)[C@H](O)[C@@H]1OP(=O)([O-])[O-])[C@@H](O)C(=O)NCCC(=O)NCCS>>CC(C)(COP(=O)([O-])OP(=O)([O-])OC[C@H]1O[C@@H](N2C=NC3=C2N=CN=C3N)[C@H](O)[C@@H]1OP(=O)([O-])[O-])[C@@H](O)C(=O)NCCC(=O)NCCSC(=O)C1=CC=CC=C1O.NC1=NC=NC2=C1N=CN2[C@@H]1O[C@H](COP(=O)([O-])[O-])[C@@H](O)[C@H]1O.[H+]
Status: approved, chemically balanced.
Cross-references: MetaCyc RXN-11739; KEGG R12641
Comment: RHEA:51788 part of RHEA:61668
Specific form of: an acyl-AMP + CoA = an acyl-CoA + AMP + H(+) (RHEA:56904)

Literature: PMID:8661934, PMID:15006746
